Relations of Homo sapiens IL21R-AS1 in Comparative Toxicogenomics Database, through Pathway Commons

IL21R-AS1 is affected by propofol [PMID 35238236].